PathWhiz reactions with no enzyme recorded

Episterol => 5-Dehydroepisterol
L-Threonine => 2-Ketobutyric acid + Ammonia
L-Serine => 2-Aminoacrylic acid + Water
2-Hydroxyglutarate + NAD => Oxoglutaric acid + NADH
Phosphoserine + Water => L-Serine + Phosphoric acid
Phosphoserine + Oxoglutaric acid => Phosphohydroxypyruvic acid + L-Glutamic acid
O-Phospho-4-hydroxy-L-threonine + Oxoglutaric acid => 2-Oxo-3-hydroxy-4-phosphobutanoic acid + L-Glutamic acid
Spermine + Oxygen + Water => Spermidine + 3-Aminopropionaldehyde + Hydrogen peroxide
Sarcosine + Water + Oxygen => Glycine + Formaldehyde + Hydrogen peroxide
L-Pipecolic acid + Oxygen => (S)-2,3,4,5-tetrahydropyridine-2-carboxylate + Hydrogen peroxide
Agmatine + Water => Putrescine + Urea
S-Adenosylmethioninamine + Cadaverine => 5'-Methylthioadenosine + Aminopropylcadaverine
L-Serine + Pyruvic acid => Hydroxypyruvic acid + L-Alanine
L-Serine + Glyoxylic acid => Hydroxypyruvic acid + Glycine
L-Serine => D-Serine
D-Serine => Pyruvic acid + Ammonia
Isomaltose + Water => α-D-Glucose + D-Glucose
Sulfurous acid + Oxygen + Water => Hydrogen peroxide
L-Tryptophan + L-erythro-tetrahydrobiopterin + Oxygen => 4a-Hydroxytetrahydrobiopterin
L-erythro-tetrahydrobiopterin + L-Tryptophan + Oxygen => 4a-Carbinolamine tetrahydrobiopterin + Water
Trehalose + Water => β-D-Glucose + α-D-Glucose
Trehalose + Water => 2 D-Glucose
L-Tyrosine + L-erythro-tetrahydrobiopterin + Oxygen => L-Dopa + 4a-Hydroxytetrahydrobiopterin
L-erythro-tetrahydrobiopterin + L-Tyrosine + Oxygen => L-Dopa + 4a-Carbinolamine tetrahydrobiopterin + Water
L-Tyrosine + Oxygen => Dopaquinone + Water
L-Tyrosine + Oxygen => L-Dopa + Water
L-Dopa + L-Tyrosine + Oxygen => Dopaquinone + L-Dopa + Water
Tyramine + Oxygen + NADH + Hydrogen Ion => Dopamine + NAD + Water
2 5,6-Dihydroxyindole + Oxygen => 2 Indole-5,6-quinone + 2 Water
Adenosine triphosphate + Uridine => Adenosine diphosphate + Uridine 5'-monophosphate
Adenosine triphosphate + Cytidine => Adenosine diphosphate + Cytidine monophosphate
Uridine triphosphate + Cytidine => Uridine 5'-diphosphate + Cytidine monophosphate
Guanosine triphosphate + Cytidine => Guanosine diphosphate + Cytidine monophosphate
Uridine triphosphate + Uridine => Uridine 5'-diphosphate + Uridine 5'-monophosphate
Guanosine triphosphate + Uridine => Guanosine diphosphate + Uridine 5'-monophosphate
dGTP + Uridine => dGDP + Uridine 5'-monophosphate
dGTP + Cytidine => dGDP + Cytidine monophosphate
Thymidine 5'-triphosphate + Cytidine => dTDP + Cytidine monophosphate
Thymidine 5'-triphosphate + Uridine => dTDP + Uridine 5'-monophosphate
dCTP + Uridine => dCDP + Uridine 5'-monophosphate
Deoxyuridine triphosphate + Uridine => dUDP + Uridine 5'-monophosphate
dCTP + Cytidine => dCDP + Cytidine monophosphate
Deoxyuridine triphosphate + Cytidine => dUDP + Cytidine monophosphate
Testosterone + Uridine diphosphate glucuronic acid => Testosterone glucuronide + Uridine 5'-diphosphate
all-trans-Retinoic acid + Uridine diphosphate glucuronic acid => Retinoyl b-glucuronide + Uridine 5'-diphosphate
Etiocholanolone + Uridine diphosphate glucuronic acid => Etiocholanolone glucuronide + Uridine 5'-diphosphate
2-Methoxyestradiol + Uridine diphosphate glucuronic acid => 2-Methoxy-estradiol-17b 3-glucuronide + Uridine 5'-diphosphate
Uridine diphosphate glucuronic acid + Estriol => Uridine 5'-diphosphate + Estriol-16-Glucuronide
2,2,2-Trichloroethanol + Uridine diphosphate glucuronic acid => Trichloroethanol glucuronide + Uridine 5'-diphosphate
Morphine + Uridine diphosphate glucuronic acid => Morphine-6-glucuronide + Uridine 5'-diphosphate
Orotidylic acid => Uridine 5'-monophosphate + Carbon dioxide
Uridine + Phosphoric acid => Uracil + Ribose 1-phosphate
Hypoxanthine + NAD + Water => Xanthine + NADH
Xanthine + Water + Oxygen => Uric acid + Hydrogen peroxide
Hypoxanthine + NAD + Water => Xanthine + NADH + Hydrogen Ion
Adenosine triphosphate + D-Xylulose => Adenosine diphosphate + Xylulose 5-phosphate
5a-Cholesta-7,24-dien-3b-ol => 7-Dehydrodesmosterol
7-Dehydrodesmosterol => Desmosterol
4-Pyridoxic acid => 2-Methyl-3-hydroxy-5-formylpyridine-4-carboxylate
2-Methyl-3-hydroxy-5-formylpyridine-4-carboxylate => 3-Hydroxy-2-methylpyridine-4,5-dicarboxylate
Glycolaldehyde => Pyridoxine
6-Lactoyltetrahydropterin => Sepiapterin
7,8-Dihydroneopterin => Neopterin
Dopaquinone => Leucodopachrome
Leucodopachrome => L-Dopachrome
Indole-5,6-quinone => Melanin
Malonyl-CoA semialdehyde <=> 3-Hydroxypropionyl-CoA
Acetyl-CoA <=> Malonic semialdehyde
(S)-Methylmalonic acid semialdehyde => Propionyl-CoA
L-Valine => (S)-Methylmalonic acid semialdehyde
D-Glucose => Pyruvic acid
L-2-Amino-3-oxobutanoic acid => Carbon dioxide + Aminoacetone
8-[(Aminomethyl)sulfanyl]-6-sulfanyloctanoic acid + Tetrahydrofolic acid => Dihydrolipoate + Ammonia + 5,10-Methylene-THF
Hexacosanoyl-CoA  => Lauroyl-CoA + Acetyl-CoA
Tetracosanoyl-CoA   => Tetradecanoyl-CoA  + Acetyl-CoA
27-Deoxy-5b-cyprinol => 5b-Cyprinol sulfate
3a,7a,12a-Trihydroxy-5b-cholestan-26-al => 3α,7α,12α-Trihydroxy-5β-cholestanoic acid
3a,7a,12a-Trihydroxy-5b-cholest-24-enoyl-CoA + NAD => 3a,7a,12a,24-Tetrahydroxy-5b-cholestanoyl-CoA + NADH
Enalapril => Enalaprilat
Benazepril => Benazeprilat
Ramipril => Ramiprilat
Trandolapril => Trandolaprilat
4-(2-Aminophenyl)-2,4-dioxobutanoic acid => Kynurenic acid
4-(2-Amino-3-hydroxyphenyl)-2,4-dioxobutanoic acid => Xanthurenic acid
2-Amino-3-carboxymuconic acid semialdehyde => Quinolinic acid
Docetaxel => Tubulin
Uridine diphosphategalactose => Galactinol
Vitamin A => 9-cis-Retinol
all-trans-Retinoic acid => 9-cis-Retinoic acid
11-cis-Retinaldehyde => Rhodopsin
Rhodopsin => Bathorodopsin
Rhodopsin => iodopsin
iodopsin => 11-cis-Retinaldehyde
Bathorodopsin => Lumirodopsin
Lumirodopsin => Metarodopsin
Metarodopsin => Retinal
Cilazapril => Cilazaprilat
Fosinopril => Fosinoprilat
Quinapril => Quinaprilat
Spirapril => Spiraprilat
Moexipril => Moexiprilat
4-Hydroxycyclophosphamide <=> Aldophosphamide
Aldophosphamide => Acrolein
Aldophosphamide => Phosphoramide mustard
Phosphoramide mustard => Phosphoramide Aziridinium + Chloride ion
4-Hydroxyifosfamide => Aldoifosfamide
Aldoifosfamide => Acrolein
Fluorouracil => Thymidylate synthase
Ticlopidine => P2Y purinoceptor 12
Aldoifosfamide => Alcoifosfamide
Esomeprazole + Hydrogen Ion => Active Metabolite of Esomeprazole
Aldoifosfamide => Isophosphamide mustard
Isophosphamide mustard => Ifosforamide Aziridinium
Isophosphamide mustard => Chloride ion
Pantoprazole + Hydrogen => Active Metabolite of Pantoprazole
4-Hydroxytamoxifen => Estrogen receptor
Omeprazole + Hydrogen => Active Metabolite of Omeprazole
Endoxifen => Estrogen receptor
Rabeprazole + Hydrogen => Active Metabolite of Rabeprazole
Cimetidine => Histamine H2 receptor
Fosphenytoin => Phenytoin
Felodipine => Voltage-depenent L-type calcium channel
Mercaptopurine <= 6-Mercaptopurine riboside
Tenofovir => Tenofovir Monophosphate
Carboxyphosphamide => Nornitrogen mustard
4-Hydroxyifosfamide => 4-Ketoifosfamide
4-Hydroxyifosfamide <=> Aldoifosfamide
6-Thioinosine-5'-monophosphate => 6-Mercaptopurine riboside
Morphine => Normorphine
Pyruvic acid + Carbon dioxide + Adenosine triphosphate => Oxalacetic acid + Adenosine diphosphate + Phosphate
6-Thioguanosine monophosphate => Thioguanosine 5'-diphosphate
N-(2-hydroxymethyl-3-chloro-4-hydroxyphenyl)anthranilic acid => N-(2-hydroxymethyl-3-chlorophenyl)anthranilic acid
Thioguanosine 5'-diphosphate => Thiodeoxyguanosine 5'-diphosphate
Thiodeoxyguanosine 5'-diphosphate => 1-phosphatidyl-1D-myo-inositol 4-phosphate
Felbamate => 2-Phenyl-1,3-propanediol monocarbamate
3-Carbamoyl-2-phenylpropionaldehyde => Atropaldehyde
3-Carbamoyl-2-phenylpropionaldehyde <=> 4-Hydroxy-5-phenyltetrahydro-1,3-oxazin-2-one
5-Phenyl-1,3-oxazinane-2,4-dione => 3-Carbamoyl-2-phenylpropionic acid
Uroporphyrinogen III => Uroporphyrin III
Hydroxymethylbilane => Uroporphyrinogen I
3-Hydroxyvalproic acid => 3-Oxovalproic acid
Valproic acid => 2-ene-Valproic acid
Coproporphyrinogen I => Coproporphyrin I
Uroporphyrinogen I => Uroporphyrin I
Coproporphyrinogen III => Coproporphyrin III
2-ene-Valproic acid => 3-Hydroxyvalproic acid
Valproic acid => 3-ene-valproic acid
Thioguanosine 5'-diphosphate => Thioguanosine 5'-triphosphate
5-Hydroxyvalproic acid => 2-Propylglutaric acid
Carbamazepine => Carbamazepine 2,3-epoxide
Carbamazepine 2,3-epoxide => 2-Hydroxycarbamazepine
2-Hydroxyiminostilbene => Carbamazepine iminoquinone
2-Hydroxycarbamazepine => 2,3-Dihydroxycarbamazepine
2,3-Dihydroxycarbamazepine => Carbamazepine-O-quinone
Ibuprofen => 1-Hydroxyibuprofen